Organism: Homo sapiens

Regulation collected from pathway and interaction resources:
AR (Androgen receptor) regulates transcription of [this gene product] [HTRIdb; PMID 20610535]
FOXP3 (Forkhead box protein P3) regulates transcription of [this gene product] [HTRIdb; PMID 20554955]

Intercellular roles and location: intracellular
NetPath pathways: Epidermal growth factor receptor (EGFR)

Target: PRAG1
Identifier: Q86YV5
Protein name: Inactive tyrosine-protein kinase PRAG1